Relations of Homo sapiens FLAD1 in HumanCyc, through Pathway Commons
The pairs below are inferred automatically from reactions and complexes. Any citations are for those, not for the pair itself.

FLAD1 catalyses a step that precedes the step catalysed by TKFC [PMID 3034893, 4688871].